Fam72a (MGI:MGI:1919669)
GO-CAM causal activity model. Organism: Mus musculus.

Annotated activities:
- Fam72a acts causally upstream of or within positive regulation of apoptotic process [GO_REF:0000008]
- Fam72a has no recorded molecular function [GO_REF:0000015]
- Fam72a acts causally upstream of or within obsolete negative regulation of brain-derived neurotrophic factor-activated receptor activity [GO_REF:0000008]
Other statements:
- Fam72a (located in cytosol) [GO_REF:0000008]
- Fam72a (located in membrane) [GO_REF:0000008]